Organism: Saccharomyces cerevisiae S288C
Source: YeastPathways SGD 22.5

Reaction steps:
1. 2-oxoglutarate + L-alanine <=> L-glutamate + pyruvate (EC 2.6.1.2)
   enzyme: alanine aminotransferase, encoded by ALT1 (YLR089C); evidence: experimental, PMID 19396236
   enzyme: transaminase, encoded by ALT2 (YDR111C)

Genes (2): ALT1, ALT2

The pathway described above is: L-alanine degradation III

Identifier: ALANINE-DEG3-PWY
Pathway class: L-alanine Degradation
Evidence: experimental
References: PMID 19396236
